6-thioguanosine 5'-triphosphate
Homo sapiens, Comparative Toxicogenomics Database, MeSH C032827

Effects on cell and tissue processes:
- [Azathioprine results in decreased cellular metabolic process] which results in increased abundance of 6-thioguanosine 5'-triphosphate, in Colon, Epithelial Cells, Cell Line, Transformed (PMID 34416244)
- [Mercaptopurine results in decreased cellular metabolic process] which results in increased abundance of 6-thioguanosine 5'-triphosphate, in Colon, Epithelial Cells, Cell Line, Transformed (PMID 34416244)
